Organism: Homo sapiens
Source: UniProt family, family

Members (8):
1. FXYD1, FXYD2, FXYD3, FXYD4, FXYD5, FXYD6, FXYD6P3, FXYD7

Category: FXYD